GTF2A1L (Homo sapiens): relations recorded in Comparative Toxicogenomics Database

GTF2A1L is affected by all-trans-retinoic acid [PMID 16646664]; benzo[a]pyrene [PMID 22178795, 27901495]; benzo[e]pyrene [PMID 30157460]; methapyrilene [PMID 30157460]; valproic acid [PMID 19101580].